RHEA:24488: 4-hydroxy-3-methylbut-2-enyl diphosphate reductase (part 1 of 2)

Enzyme classification: EC 1.17.7.4, 4-hydroxy-3-methylbut-2-enyl diphosphate reductase
Equation: isopentenyl diphosphate + 2 oxidized [2Fe-2S]-[ferredoxin] + H2O = (2E)-4-hydroxy-3-methylbut-2-enyl diphosphate + 2 reduced [2Fe-2S]-[ferredoxin] + 2 H(+)
Left side:
- isopentenyl diphosphate [isopentenyl diphosphate(3−)]: CHEBI:128769; formula C5H9O7P2, charge -3; SMILES C=C(C)CCOP(=O)([O-])OP(=O)([O-])[O-]
- H2O [water]: CHEBI:15377; formula H2O, charge 0; SMILES O
- 2 x oxidized [2Fe-2S]-[ferredoxin]: GENERIC:10000; reactive part [2Fe-2S](2+) (CHEBI:33737)
Right side:
- (2E)-4-hydroxy-3-methylbut-2-enyl diphosphate [(2E)-4-hydroxy-3-methylbut-2-enyl diphosphate(3−)]: CHEBI:128753; formula C5H9O8P2, charge -3; SMILES C/C(=C\COP(=O)([O-])OP(=O)([O-])[O-])CO
- 2 x reduced [2Fe-2S]-[ferredoxin]: GENERIC:10001; reactive part [2Fe-2S](1+) (CHEBI:33738)
- 2 x H(+) [hydron]: CHEBI:15378; formula H, charge 1; SMILES [H+]
Reaction SMILES (left to right): C=C(C)CCOP(=O)([O-])OP(=O)([O-])[O-].S1[Fe+]S[Fe+]1.S1[Fe+]S[Fe+]1.[H]O[H]>>C/C(=C\COP(=O)([O-])OP(=O)([O-])[O-])CO.S1[Fe]S[Fe+]1.S1[Fe]S[Fe+]1.[H+].[H+]
Status: approved, chemically balanced.
Gene Ontology function: GO:0051745 4-hydroxy-3-methylbut-2-enyl diphosphate reductase activity
Cross-references: EcoCyc ISPH2-RXN; MetaCyc ISPH2-RXN; KEGG R05884

Enzymes curated in Swiss-Prot (442 proteins, 435 organisms):
- Aquifex aeolicus (strain VF5): ispH, 4-hydroxy-3-methylbut-2-enyl diphosphate reductase (O67625; experimental; PMID:12482608)
- Escherichia coli (strain K12): ispH, 4-hydroxy-3-methylbut-2-enyl diphosphate reductase (P62623; experimental; PMID:12198182, PMID:12571359, PMID:12706830)
- Plasmodium falciparum (isolate 3D7): LytB, 4-hydroxy-3-methylbut-2-enyl diphosphate reductase, apicoplast (Q8I295; experimental; PMID:16289098)
- Acaryochloris marina (strain MBIC 11017): ispH, 4-hydroxy-3-methylbut-2-enyl diphosphate reductase (B0C4N8; by sequence model)
- Acidithiobacillus ferrooxidans (strain ATCC 23270 / DSM 14882 / CIP 104768 / NCIMB 8455) (Ferrobacillus ferrooxidans (strain ATCC 23270)): ispH, 4-hydroxy-3-methylbut-2-enyl diphosphate reductase (B7JBD6; by sequence model)
- Acidithiobacillus ferrooxidans (strain ATCC 53993 / BNL-5-31) (Leptospirillum ferrooxidans (ATCC 53993)): ispH, 4-hydroxy-3-methylbut-2-enyl diphosphate reductase (B5ERJ7; by sequence model)
- Acidothermus cellulolyticus (strain ATCC 43068 / DSM 8971 / 11B): ispH, 4-hydroxy-3-methylbut-2-enyl diphosphate reductase (A0LW20; by sequence model)
- Acinetobacter baumannii (strain AB0057): ispH, 4-hydroxy-3-methylbut-2-enyl diphosphate reductase (B7IAU0; by sequence model)
- Acinetobacter baumannii (strain AB307-0294): ispH, 4-hydroxy-3-methylbut-2-enyl diphosphate reductase (B7GVR1; by sequence model)
- Acinetobacter baumannii (strain ACICU): ispH, 4-hydroxy-3-methylbut-2-enyl diphosphate reductase (B2HZW3; by sequence model)
- Acinetobacter baumannii (strain ATCC 17978 / DSM 105126 / CIP 53.77 / LMG 1025 / NCDC KC755 / 5377): ispH, 4-hydroxy-3-methylbut-2-enyl diphosphate reductase (A3M9H2; by sequence model)
- Acinetobacter baumannii (strain AYE): ispH, 4-hydroxy-3-methylbut-2-enyl diphosphate reductase (B0V8K4; by sequence model)
- Acinetobacter baumannii (strain SDF): ispH, 4-hydroxy-3-methylbut-2-enyl diphosphate reductase (B0VQ53; by sequence model)
- Acinetobacter baylyi (strain ATCC 33305 / BD413 / ADP1): ispH, 4-hydroxy-3-methylbut-2-enyl diphosphate reductase (Q9RBJ0; by sequence model)
- Actinobacillus pleuropneumoniae serotype 3 (strain JL03): ispH, 4-hydroxy-3-methylbut-2-enyl diphosphate reductase (B0BRB3; by sequence model)
- Actinobacillus pleuropneumoniae serotype 5b (strain L20): ispH, 4-hydroxy-3-methylbut-2-enyl diphosphate reductase (A3N2G8; by sequence model)
- Actinobacillus pleuropneumoniae serotype 7 (strain AP76): ispH, 4-hydroxy-3-methylbut-2-enyl diphosphate reductase (B3GYK1; by sequence model)
- Actinobacillus succinogenes (strain ATCC 55618 / DSM 22257 / CCUG 43843 / 130Z): ispH, 4-hydroxy-3-methylbut-2-enyl diphosphate reductase (A6VQH8; by sequence model)
- Aeromonas hydrophila subsp. hydrophila (strain ATCC 7966 / DSM 30187 / BCRC 13018 / CCUG 14551 / JCM 1027 / KCTC 2358 / NCIMB 9240 / NCTC 8049): ispH, 4-hydroxy-3-methylbut-2-enyl diphosphate reductase (A0KG42; by sequence model)
- Aeromonas salmonicida (strain A449): ispH, 4-hydroxy-3-methylbut-2-enyl diphosphate reductase (A4SIX8; by sequence model)
- Agrobacterium fabrum (strain C58 / ATCC 33970) (Agrobacterium tumefaciens (strain C58)): ispH, 4-hydroxy-3-methylbut-2-enyl diphosphate reductase (P58673; by sequence model)
- Alcanivorax borkumensis (strain ATCC 700651 / DSM 11573 / NCIMB 13689 / SK2): ispH, 4-hydroxy-3-methylbut-2-enyl diphosphate reductase (Q0VSD8; by sequence model)
- Aliivibrio fischeri (strain ATCC 700601 / ES114) (Vibrio fischeri): ispH, 4-hydroxy-3-methylbut-2-enyl diphosphate reductase (Q5E7N1; by sequence model)
- Aliivibrio fischeri (strain MJ11) (Vibrio fischeri): ispH, 4-hydroxy-3-methylbut-2-enyl diphosphate reductase (B5FA63; by sequence model)
- Aliivibrio salmonicida (strain LFI1238) (Vibrio salmonicida (strain LFI1238)): ispH, 4-hydroxy-3-methylbut-2-enyl diphosphate reductase (B6ENC7; by sequence model)
- Alkaliphilus metalliredigens (strain QYMF): ispH, 4-hydroxy-3-methylbut-2-enyl diphosphate reductase (A6TRF9; by sequence model)
- Alkaliphilus oremlandii (strain OhILAs) (Clostridium oremlandii (strain OhILAs)): ispH, 4-hydroxy-3-methylbut-2-enyl diphosphate reductase (A8MFE2; by sequence model)
- Anaeromyxobacter sp. (strain Fw109-5): ispH, 4-hydroxy-3-methylbut-2-enyl diphosphate reductase (A7HCQ8; by sequence model)
- Anaeromyxobacter sp. (strain K): ispH, 4-hydroxy-3-methylbut-2-enyl diphosphate reductase (B4UEK4; by sequence model)
- Anaplasma marginale (strain Florida): ispH, 4-hydroxy-3-methylbut-2-enyl diphosphate reductase (B9KIX9; by sequence model)
- Anaplasma marginale (strain St. Maries): ispH, 4-hydroxy-3-methylbut-2-enyl diphosphate reductase (Q5PAE7; by sequence model)
- Anoxybacillus flavithermus (strain DSM 21510 / WK1): ispH, 4-hydroxy-3-methylbut-2-enyl diphosphate reductase (B7GH78; by sequence model)
- Arabidopsis thaliana (Mouse-ear cress): ISPH, 4-hydroxy-3-methylbut-2-enyl diphosphate reductase, chloroplastic (Q94B35; curator inference; PMID:15863698)
- Aromatoleum aromaticum (strain DSM 19018 / LMG 30748 / EbN1) (Azoarcus sp. (strain EbN1)): ispH, 4-hydroxy-3-methylbut-2-enyl diphosphate reductase (Q5P224; by sequence model)
- Azoarcus olearius: ispH, 4-hydroxy-3-methylbut-2-enyl diphosphate reductase (A1K4R4; by sequence model)
- Azobacteroides pseudotrichonymphae genomovar. CFP2: ispH, 4-hydroxy-3-methylbut-2-enyl diphosphate reductase (B6YQB8; by sequence model)
- Azotobacter vinelandii (strain DJ / ATCC BAA-1303): ispH, 4-hydroxy-3-methylbut-2-enyl diphosphate reductase (C1DPH8; by sequence model)
- Bacillus anthracis: ispH, 4-hydroxy-3-methylbut-2-enyl diphosphate reductase (Q81LU9; by sequence model)
- Bacillus anthracis (strain A0248): ispH, 4-hydroxy-3-methylbut-2-enyl diphosphate reductase (C3P8J4; by sequence model)
- Bacillus anthracis (strain CDC 684 / NRRL 3495): ispH, 4-hydroxy-3-methylbut-2-enyl diphosphate reductase (C3LKW7; by sequence model)
- Bacillus cereus (strain 03BB102): ispH, 4-hydroxy-3-methylbut-2-enyl diphosphate reductase (C1ESI2; by sequence model)
- Bacillus cereus (strain AH187): ispH, 4-hydroxy-3-methylbut-2-enyl diphosphate reductase (B7HPI8; by sequence model)
- Bacillus cereus (strain AH820): ispH, 4-hydroxy-3-methylbut-2-enyl diphosphate reductase (B7JN13; by sequence model)
- Bacillus cereus (strain ATCC 10987 / NRS 248): ispH, 4-hydroxy-3-methylbut-2-enyl diphosphate reductase (Q730P8; by sequence model)
- Bacillus cereus (strain B4264): ispH, 4-hydroxy-3-methylbut-2-enyl diphosphate reductase (B7HCR2; by sequence model)
- Bacillus cereus (strain G9842): ispH, 4-hydroxy-3-methylbut-2-enyl diphosphate reductase (B7IYD9; by sequence model)
- Bacillus cereus (strain Q1): ispH, 4-hydroxy-3-methylbut-2-enyl diphosphate reductase (B9IY56; by sequence model)
- Bacillus cereus (strain ZK / E33L): ispH, 4-hydroxy-3-methylbut-2-enyl diphosphate reductase (Q634Q0; by sequence model)
- Bacillus cytotoxicus (strain DSM 22905 / CIP 110041 / 391-98 / NVH 391-98): ispH, 4-hydroxy-3-methylbut-2-enyl diphosphate reductase (A7GSY4; by sequence model)
- Bacillus licheniformis (strain ATCC 14580 / DSM 13 / JCM 2505 / CCUG 7422 / NBRC 12200 / NCIMB 9375 / NCTC 10341 / NRRL NRS-1264 / Gibson 46): ispH, 4-hydroxy-3-methylbut-2-enyl diphosphate reductase (Q65H97; by sequence model)
- Bacillus mycoides (strain KBAB4) (Bacillus weihenstephanensis): ispH, 4-hydroxy-3-methylbut-2-enyl diphosphate reductase (A9VHR7; by sequence model)
- Bacillus pumilus (strain SAFR-032): ispH, 4-hydroxy-3-methylbut-2-enyl diphosphate reductase (A8FFA1; by sequence model)
- Bacillus subtilis (strain 168): ispH, 4-hydroxy-3-methylbut-2-enyl diphosphate reductase (P54473; by sequence model)
- Bacillus thuringiensis (strain Al Hakam): ispH, 4-hydroxy-3-methylbut-2-enyl diphosphate reductase (A0RIR1; by sequence model)
- Bacillus thuringiensis subsp. konkukian (strain 97-27): ispH, 4-hydroxy-3-methylbut-2-enyl diphosphate reductase (Q6HDN0; by sequence model)
- Bacillus velezensis (strain DSM 23117 / BGSC 10A6 / LMG 26770 / FZB42) (Bacillus amyloliquefaciens subsp. plantarum): ispH, 4-hydroxy-3-methylbut-2-enyl diphosphate reductase (A7Z6T1; by sequence model)
- Bacteroides fragilis (strain ATCC 25285 / DSM 2151 / CCUG 4856 / JCM 11019 / LMG 10263 / NCTC 9343 / Onslow / VPI 2553 / EN-2): ispH, 4-hydroxy-3-methylbut-2-enyl diphosphate reductase (Q5L9K3; by sequence model)
- Bacteroides fragilis (strain YCH46): ispH, 4-hydroxy-3-methylbut-2-enyl diphosphate reductase (Q64PU1; by sequence model)
- Bacteroides thetaiotaomicron (strain ATCC 29148 / DSM 2079 / JCM 5827 / CCUG 10774 / NCTC 10582 / VPI-5482 / E50): ispH, 4-hydroxy-3-methylbut-2-enyl diphosphate reductase (Q8A625; by sequence model)
- Bartonella bacilliformis (strain ATCC 35685 / KC583 / Herrer 020/F12,63): ispH, 4-hydroxy-3-methylbut-2-enyl diphosphate reductase (A1URX2; by sequence model)
- Bartonella henselae (strain ATCC 49882 / DSM 28221 / CCUG 30454 / Houston 1) (Rochalimaea henselae): ispH, 4-hydroxy-3-methylbut-2-enyl diphosphate reductase (Q6G4C5; by sequence model)
- Bartonella quintana (strain Toulouse) (Rochalimaea quintana): ispH, 4-hydroxy-3-methylbut-2-enyl diphosphate reductase (Q6G0C9; by sequence model)
- Bartonella tribocorum (strain DSM 28219 / CCUG 45778 / CIP 105476 / IBS 506): ispH, 4-hydroxy-3-methylbut-2-enyl diphosphate reductase (A9IQQ9; by sequence model)
- Baumannia cicadellinicola subsp. Homalodisca coagulata: ispH, 4-hydroxy-3-methylbut-2-enyl diphosphate reductase (Q1LSS7; by sequence model)
- Beijerinckia indica subsp. indica (strain ATCC 9039 / DSM 1715 / NCIMB 8712): ispH, 4-hydroxy-3-methylbut-2-enyl diphosphate reductase (B2IED0; by sequence model)
- Bifidobacterium longum (strain NCC 2705): ispH, 4-hydroxy-3-methylbut-2-enyl diphosphate reductase (Q8G4L8; by sequence model)
- Blochmanniella pennsylvanica (strain BPEN): ispH, 4-hydroxy-3-methylbut-2-enyl diphosphate reductase (Q493S1; by sequence model)
- Bordetella bronchiseptica (strain ATCC BAA-588 / NCTC 13252 / RB50) (Alcaligenes bronchisepticus): ispH, 4-hydroxy-3-methylbut-2-enyl diphosphate reductase (Q7WHF2; by sequence model)
- Bordetella parapertussis (strain 12822 / ATCC BAA-587 / NCTC 13253): ispH, 4-hydroxy-3-methylbut-2-enyl diphosphate reductase (Q7W9B4; by sequence model)
- Bordetella pertussis (strain Tohama I / ATCC BAA-589 / NCTC 13251): ispH, 4-hydroxy-3-methylbut-2-enyl diphosphate reductase (Q7VYS2; by sequence model)
- Botryococcus braunii (Green alga): HDR, 4-hydroxy-3-methylbut-2-enyl diphosphate reductase, chloroplastic (A0A2Z5WA18; curator inference; PMID:29725892)
- Bradyrhizobium diazoefficiens (strain JCM 10833 / BCRC 13528 / IAM 13628 / NBRC 14792 / USDA 110): ispH2, 4-hydroxy-3-methylbut-2-enyl diphosphate reductase 2 (Q89QW7; by sequence model); ispH1, 4-hydroxy-3-methylbut-2-enyl diphosphate reductase 1 (Q89UU5; by sequence model)
- Brevibacillus brevis (strain 47 / JCM 6285 / NBRC 100599): ispH, 4-hydroxy-3-methylbut-2-enyl diphosphate reductase (C0ZL73; by sequence model)
- Brucella abortus (strain S19): ispH, 4-hydroxy-3-methylbut-2-enyl diphosphate reductase (B2S9W9; by sequence model)
- Brucella abortus biovar 1 (strain 9-941): ispH, 4-hydroxy-3-methylbut-2-enyl diphosphate reductase (Q57EP6; by sequence model)
- Brucella anthropi (strain ATCC 49188 / DSM 6882 / CCUG 24695 / JCM 21032 / LMG 3331 / NBRC 15819 / NCTC 12168 / Alc 37) (Ochrobactrum anthropi): ispH, 4-hydroxy-3-methylbut-2-enyl diphosphate reductase (A6WWG6; by sequence model)
- Brucella melitensis biotype 1 (strain ATCC 23456 / CCUG 17765 / NCTC 10094 / 16M): ispH, 4-hydroxy-3-methylbut-2-enyl diphosphate reductase (Q8YFR1; by sequence model)
- Brucella suis biovar 1 (strain 1330): ispH, 4-hydroxy-3-methylbut-2-enyl diphosphate reductase (Q8G257; by sequence model)
- Buchnera aphidicola subsp. Acyrthosiphon pisum (strain 5A): ispH, 4-hydroxy-3-methylbut-2-enyl diphosphate reductase (B8D8U8; by sequence model)
- Buchnera aphidicola subsp. Acyrthosiphon pisum (strain APS) (Acyrthosiphon pisum symbiotic bacterium): ispH, 4-hydroxy-3-methylbut-2-enyl diphosphate reductase (P57247; by sequence model)
- Buchnera aphidicola subsp. Acyrthosiphon pisum (strain Tuc7): ispH, 4-hydroxy-3-methylbut-2-enyl diphosphate reductase (B8D752; by sequence model)
- Buchnera aphidicola subsp. Schizaphis graminum (strain Sg): ispH, 4-hydroxy-3-methylbut-2-enyl diphosphate reductase (Q8K9Z4; by sequence model)
- Burkholderia mallei (strain ATCC 23344): ispH1, 4-hydroxy-3-methylbut-2-enyl diphosphate reductase 1 (Q629Z7; by sequence model); ispH2, 4-hydroxy-3-methylbut-2-enyl diphosphate reductase 2 (Q62HM8; by sequence model)
- Burkholderia pseudomallei (strain 1026b): ispH, 4-hydroxy-3-methylbut-2-enyl diphosphate reductase (I1WW99; by sequence model)
- Burkholderia pseudomallei (strain K96243): ispH2, 4-hydroxy-3-methylbut-2-enyl diphosphate reductase 2 (P0DMK8; by sequence model); ispH1, 4-hydroxy-3-methylbut-2-enyl diphosphate reductase 1 (Q63WH0; by sequence model)
- Caldanaerobacter subterraneus subsp. tengcongensis (strain DSM 15242 / JCM 11007 / NBRC 100824 / MB4) (Thermoanaerobacter tengcongensis): ispH, 4-hydroxy-3-methylbut-2-enyl diphosphate reductase (Q8RA76; by sequence model)
- Campylobacter concisus (strain 13826): ispH, 4-hydroxy-3-methylbut-2-enyl diphosphate reductase (A7ZCD0; by sequence model)
- Campylobacter curvus (strain 525.92): ispH, 4-hydroxy-3-methylbut-2-enyl diphosphate reductase (A7GXB5; by sequence model)
- Campylobacter fetus subsp. fetus (strain 82-40): ispH, 4-hydroxy-3-methylbut-2-enyl diphosphate reductase (A0RQC4; by sequence model)
- Campylobacter hominis (strain ATCC BAA-381 / DSM 21671 / CCUG 45161 / LMG 19568 / NCTC 13146 / CH001A): ispH, 4-hydroxy-3-methylbut-2-enyl diphosphate reductase (A7I0N0; by sequence model)
- Campylobacter jejuni (strain RM1221): ispH, 4-hydroxy-3-methylbut-2-enyl diphosphate reductase (Q5HUR4; by sequence model)
- Campylobacter jejuni subsp. doylei (strain ATCC BAA-1458 / RM4099 / 269.97): ispH, 4-hydroxy-3-methylbut-2-enyl diphosphate reductase (A7H3F3; by sequence model)
- Campylobacter jejuni subsp. jejuni serotype O:2 (strain ATCC 700819 / NCTC 11168): ispH, 4-hydroxy-3-methylbut-2-enyl diphosphate reductase (P0C632; by sequence model)
- Campylobacter jejuni subsp. jejuni serotype O:23/36 (strain 81-176): ispH, 4-hydroxy-3-methylbut-2-enyl diphosphate reductase (A1VZM8; by sequence model)
- Campylobacter jejuni subsp. jejuni serotype O:6 (strain 81116 / NCTC 11828): ispH, 4-hydroxy-3-methylbut-2-enyl diphosphate reductase (A8FLU3; by sequence model)
- Campylobacter lari (strain RM2100 / D67 / ATCC BAA-1060): ispH, 4-hydroxy-3-methylbut-2-enyl diphosphate reductase (B9KD74; by sequence model)
- Cannabis sativa (Hemp) (Marijuana): HDR, 4-hydroxy-3-methylbut-2-enyl diphosphate reductase, chloroplastic (A0A7J6F8C5; physiological direction right-to-left; by similarity)
- Caulobacter vibrioides (strain ATCC 19089 / CIP 103742 / CB 15) (Caulobacter crescentus): ispH, 4-hydroxy-3-methylbut-2-enyl diphosphate reductase (Q9A345; by sequence model)
- Cereibacter sphaeroides (strain ATCC 17023 / DSM 158 / JCM 6121 / CCUG 31486 / LMG 2827 / NBRC 12203 / NCIMB 8253 / ATH 2.4.1.) (Rhodobacter sphaeroides): ispH, 4-hydroxy-3-methylbut-2-enyl diphosphate reductase (Q3J5X0; by sequence model)
- Cereibacter sphaeroides (strain ATCC 17025 / ATH 2.4.3) (Rhodobacter sphaeroides): ispH, 4-hydroxy-3-methylbut-2-enyl diphosphate reductase (A4WVQ4; by sequence model)
- Cereibacter sphaeroides (strain ATCC 17029 / ATH 2.4.9) (Rhodobacter sphaeroides): ispH, 4-hydroxy-3-methylbut-2-enyl diphosphate reductase (A3PGE9; by sequence model)
- Chelativorans sp. (strain BNC1): ispH, 4-hydroxy-3-methylbut-2-enyl diphosphate reductase (Q11KC7; by sequence model)
- Chlamydia abortus (strain DSM 27085 / S26/3) (Chlamydophila abortus): ispH, 4-hydroxy-3-methylbut-2-enyl diphosphate reductase (Q5L5D3; by sequence model)
- Chlamydia caviae (strain ATCC VR-813 / DSM 19441 / 03DC25 / GPIC) (Chlamydophila caviae): ispH, 4-hydroxy-3-methylbut-2-enyl diphosphate reductase (Q822D9; by sequence model)
- Chlamydia felis (strain Fe/C-56) (Chlamydophila felis): ispH, 4-hydroxy-3-methylbut-2-enyl diphosphate reductase (Q255J4; by sequence model)
- Chlamydia muridarum (strain MoPn / Nigg): ispH, 4-hydroxy-3-methylbut-2-enyl diphosphate reductase (Q9PL59; by sequence model)
- Chlamydia pneumoniae (Chlamydophila pneumoniae): ispH, 4-hydroxy-3-methylbut-2-enyl diphosphate reductase (Q9Z6P2; by sequence model)
- Chlamydia trachomatis serovar A (strain ATCC VR-571B / DSM 19440 / HAR-13): ispH, 4-hydroxy-3-methylbut-2-enyl diphosphate reductase (Q3KKH8; by sequence model)
- Chlamydia trachomatis serovar D (strain ATCC VR-885 / DSM 19411 / UW-3/Cx): ispH, 4-hydroxy-3-methylbut-2-enyl diphosphate reductase (O84867; by sequence model)
- Chlamydia trachomatis serovar L2 (strain ATCC VR-902B / DSM 19102 / 434/Bu): ispH, 4-hydroxy-3-methylbut-2-enyl diphosphate reductase (B0B991; by sequence model)
- Chlamydia trachomatis serovar L2b (strain UCH-1/proctitis): ispH, 4-hydroxy-3-methylbut-2-enyl diphosphate reductase (B0BAX0; by sequence model)
- Chlorobaculum parvum (strain DSM 263 / NCIMB 8327) (Chlorobium vibrioforme subsp. thiosulfatophilum): ispH, 4-hydroxy-3-methylbut-2-enyl diphosphate reductase (B3QQE0; by sequence model)
- Chlorobaculum tepidum (strain ATCC 49652 / DSM 12025 / NBRC 103806 / TLS) (Chlorobium tepidum): ispH, 4-hydroxy-3-methylbut-2-enyl diphosphate reductase (Q8KFN9; by sequence model)
- Chlorobium chlorochromatii (strain CaD3): ispH, 4-hydroxy-3-methylbut-2-enyl diphosphate reductase (Q3AT23; by sequence model)
- Chlorobium limicola (strain DSM 245 / NBRC 103803 / 6330): ispH, 4-hydroxy-3-methylbut-2-enyl diphosphate reductase (B3EFF5; by sequence model)
- Chlorobium luteolum (strain DSM 273 / BCRC 81028 / 2530) (Pelodictyon luteolum): ispH, 4-hydroxy-3-methylbut-2-enyl diphosphate reductase (Q3B241; by sequence model)
- Chlorobium phaeobacteroides (strain BS1): ispH, 4-hydroxy-3-methylbut-2-enyl diphosphate reductase (B3EM42; by sequence model)
- Chlorobium phaeobacteroides (strain DSM 266 / SMG 266 / 2430): ispH, 4-hydroxy-3-methylbut-2-enyl diphosphate reductase (A1BDJ5; by sequence model)
- Chlorobium phaeovibrioides (strain DSM 265 / 1930) (Prosthecochloris vibrioformis (strain DSM 265)): ispH, 4-hydroxy-3-methylbut-2-enyl diphosphate reductase (A4SGC0; by sequence model)
- Chloroherpeton thalassium (strain ATCC 35110 / GB-78): ispH, 4-hydroxy-3-methylbut-2-enyl diphosphate reductase (B3QSU2; by sequence model)
- Chromobacterium violaceum (strain ATCC 12472 / DSM 30191 / JCM 1249 / CCUG 213 / NBRC 12614 / NCIMB 9131 / NCTC 9757 / MK): ispH, 4-hydroxy-3-methylbut-2-enyl diphosphate reductase (Q7NS59; by sequence model)
- Chromohalobacter israelensis (strain ATCC BAA-138 / DSM 3043 / CIP 106854 / NCIMB 13768 / 1H11) (Chromohalobacter salexigens): ispH, 4-hydroxy-3-methylbut-2-enyl diphosphate reductase (Q1R0B2; by sequence model)
- Citrifermentans bemidjiense (strain ATCC BAA-1014 / DSM 16622 / JCM 12645 / Bem) (Geobacter bemidjiensis): ispH, 4-hydroxy-3-methylbut-2-enyl diphosphate reductase (B5E9S9; by sequence model)
- Citrobacter koseri (strain ATCC BAA-895 / CDC 4225-83 / SGSC4696): ispH, 4-hydroxy-3-methylbut-2-enyl diphosphate reductase (A8ALT3; by sequence model)
- Clostridioides difficile (strain 630) (Peptoclostridium difficile): ispH, 4-hydroxy-3-methylbut-2-enyl diphosphate reductase (Q187C6; by sequence model)
- Clostridium acetobutylicum (strain ATCC 824 / DSM 792 / JCM 1419 / IAM 19013 / LMG 5710 / NBRC 13948 / NRRL B-527 / VKM B-1787 / 2291 / W): ispH, 4-hydroxy-3-methylbut-2-enyl diphosphate reductase (Q97I09; by sequence model)
- Clostridium perfringens (strain 13 / Type A): ispH, 4-hydroxy-3-methylbut-2-enyl diphosphate reductase (P58675; by sequence model)
- Clostridium perfringens (strain ATCC 13124 / DSM 756 / JCM 1290 / NCIMB 6125 / NCTC 8237 / Type A): ispH, 4-hydroxy-3-methylbut-2-enyl diphosphate reductase (Q0TRF3; by sequence model)
- Clostridium perfringens (strain SM101 / Type A): ispH, 4-hydroxy-3-methylbut-2-enyl diphosphate reductase (Q0STT3; by sequence model)
- Clostridium tetani (strain Massachusetts / E88): ispH, 4-hydroxy-3-methylbut-2-enyl diphosphate reductase (Q895G2; by sequence model)
- Colwellia psychrerythraea (strain 34H / ATCC BAA-681) (Vibrio psychroerythus): ispH, 4-hydroxy-3-methylbut-2-enyl diphosphate reductase (Q486R1; by sequence model)
- Corynebacterium diphtheriae (strain ATCC 700971 / NCTC 13129 / Biotype gravis): ispH, 4-hydroxy-3-methylbut-2-enyl diphosphate reductase (Q6NI36; by sequence model)
- Corynebacterium efficiens (strain DSM 44549 / YS-314 / AJ 12310 / JCM 11189 / NBRC 100395): ispH, 4-hydroxy-3-methylbut-2-enyl diphosphate reductase (Q8FQP0; by sequence model)
- Corynebacterium glutamicum (strain ATCC 13032 / DSM 20300 / JCM 1318 / BCRC 11384 / CCUG 27702 / LMG 3730 / NBRC 12168 / NCIMB 10025 / NRRL B-2784 / 534): ispH, 4-hydroxy-3-methylbut-2-enyl diphosphate reductase (Q8NRM2; by sequence model)
- Corynebacterium glutamicum (strain R): ispH, 4-hydroxy-3-methylbut-2-enyl diphosphate reductase (A4QCY9; by sequence model)
- Crocosphaera subtropica (strain ATCC 51142 / BH68) (Cyanothece sp. (strain ATCC 51142)): ispH, 4-hydroxy-3-methylbut-2-enyl diphosphate reductase (B1WTZ2; by sequence model)
- Cronobacter sakazakii (strain ATCC BAA-894) (Enterobacter sakazakii): ispH, 4-hydroxy-3-methylbut-2-enyl diphosphate reductase (A7MIM0; by sequence model)
- Cutibacterium acnes (strain DSM 16379 / KPA171202) (Propionibacterium acnes): ispH, 4-hydroxy-3-methylbut-2-enyl diphosphate reductase (Q6AA89; by sequence model)
- Cyanothece sp. (strain PCC 7425 / ATCC 29141): ispH, 4-hydroxy-3-methylbut-2-enyl diphosphate reductase (B8HWD3; by sequence model)
- Cytophaga hutchinsonii (strain ATCC 33406 / DSM 1761 / CIP 103989 / NBRC 15051 / NCIMB 9469 / D465): ispH, 4-hydroxy-3-methylbut-2-enyl diphosphate reductase (Q11YY5; by sequence model)
- Dechloromonas aromatica (strain RCB): ispH, 4-hydroxy-3-methylbut-2-enyl diphosphate reductase (Q47BK8; by sequence model)
- Dehalococcoides mccartyi (strain ATCC BAA-2100 / JCM 16839 / KCTC 5957 / BAV1): ispH, 4-hydroxy-3-methylbut-2-enyl diphosphate reductase (A5FPY7; by sequence model)
- Dehalococcoides mccartyi (strain ATCC BAA-2266 / KCTC 15142 / 195) (Dehalococcoides ethenogenes (strain 195)): ispH, 4-hydroxy-3-methylbut-2-enyl diphosphate reductase (Q3Z6U4; by sequence model)
- Dehalococcoides mccartyi (strain CBDB1): ispH, 4-hydroxy-3-methylbut-2-enyl diphosphate reductase (Q3ZYL6; by sequence model)
- Deinococcus radiodurans (strain ATCC 13939 / DSM 20539 / JCM 16871 / CCUG 27074 / LMG 4051 / NBRC 15346 / NCIMB 9279 / VKM B-1422 / R1): ispH, 4-hydroxy-3-methylbut-2-enyl diphosphate reductase (Q9RSG0; by sequence model)
- Desulfotalea psychrophila (strain LSv54 / DSM 12343): ispH, 4-hydroxy-3-methylbut-2-enyl diphosphate reductase (Q6AL80; by sequence model)
- Desulfovibrio desulfuricans (strain ATCC 27774 / DSM 6949 / MB): ispH, 4-hydroxy-3-methylbut-2-enyl diphosphate reductase (B8J3G9; by sequence model)
- Dictyoglomus thermophilum (strain ATCC 35947 / DSM 3960 / H-6-12): ispH, 4-hydroxy-3-methylbut-2-enyl diphosphate reductase (B5YEC2; by sequence model)
- Dictyoglomus turgidum (strain DSM 6724 / Z-1310): ispH, 4-hydroxy-3-methylbut-2-enyl diphosphate reductase (B8E2T7; by sequence model)
- Dinoroseobacter shibae (strain DSM 16493 / NCIMB 14021 / DFL 12): ispH, 4-hydroxy-3-methylbut-2-enyl diphosphate reductase (A8LLC7; by sequence model)
- Ectopseudomonas mendocina (strain ymp) (Pseudomonas mendocina): ispH, 4-hydroxy-3-methylbut-2-enyl diphosphate reductase (A4XQV8; by sequence model)
- Edwardsiella ictaluri (strain 93-146): ispH, 4-hydroxy-3-methylbut-2-enyl diphosphate reductase (C5B7M7; by sequence model)
- Ehrlichia ruminantium (strain Gardel): ispH, 4-hydroxy-3-methylbut-2-enyl diphosphate reductase (Q5FFL5; by sequence model)
- Ehrlichia ruminantium (strain Welgevonden): ispH, 4-hydroxy-3-methylbut-2-enyl diphosphate reductase (Q5HB13; by sequence model)
- Ehrlichia sennetsu (strain ATCC VR-367 / Miyayama) (Neorickettsia sennetsu): ispH, 4-hydroxy-3-methylbut-2-enyl diphosphate reductase (Q2GDX3; by sequence model)
- Enterobacter sp. (strain 638): ispH, 4-hydroxy-3-methylbut-2-enyl diphosphate reductase (A4W6E4; by sequence model)
- Erwinia tasmaniensis (strain DSM 17950 / CFBP 7177 / CIP 109463 / NCPPB 4357 / Et1/99): ispH, 4-hydroxy-3-methylbut-2-enyl diphosphate reductase (B2VH04; by sequence model)
- Escherichia coli (strain 55989 / EAEC): ispH, 4-hydroxy-3-methylbut-2-enyl diphosphate reductase (B7L4F1; by sequence model)
- Escherichia coli (strain ATCC 8739 / DSM 1576 / NBRC 3972 / NCIMB 8545 / WDCM 00012 / Crooks): ispH, 4-hydroxy-3-methylbut-2-enyl diphosphate reductase (B1IRE6; by sequence model)
- Escherichia coli (strain K12 / DH10B): ispH, 4-hydroxy-3-methylbut-2-enyl diphosphate reductase (B1XBF4; by sequence model)
- Escherichia coli (strain K12 / MC4100 / BW2952): ispH, 4-hydroxy-3-methylbut-2-enyl diphosphate reductase (C4ZPV5; by sequence model)
- Escherichia coli (strain SE11): ispH, 4-hydroxy-3-methylbut-2-enyl diphosphate reductase (B6HYX7; by sequence model)
- Escherichia coli (strain SMS-3-5 / SECEC): ispH, 4-hydroxy-3-methylbut-2-enyl diphosphate reductase (B1LFV9; by sequence model)
- Escherichia coli (strain UTI89 / UPEC): ispH, 4-hydroxy-3-methylbut-2-enyl diphosphate reductase (Q1RGH3; by sequence model)
- Escherichia coli O127:H6 (strain E2348/69 / EPEC): ispH, 4-hydroxy-3-methylbut-2-enyl diphosphate reductase (B7UI74; by sequence model)
- Escherichia coli O139:H28 (strain E24377A / ETEC): ispH, 4-hydroxy-3-methylbut-2-enyl diphosphate reductase (A7ZHB8; by sequence model)
- Escherichia coli O157:H7: ispH, 4-hydroxy-3-methylbut-2-enyl diphosphate reductase (P62625; by sequence model)
- Escherichia coli O157:H7 (strain EC4115 / EHEC): ispH, 4-hydroxy-3-methylbut-2-enyl diphosphate reductase (B5YYC1; by sequence model)
- Escherichia coli O17:K52:H18 (strain UMN026 / ExPEC): ispH, 4-hydroxy-3-methylbut-2-enyl diphosphate reductase (B7N7Q3; by sequence model)
- Escherichia coli O1:K1 / APEC: ispH, 4-hydroxy-3-methylbut-2-enyl diphosphate reductase (A1A777; by sequence model)
- Escherichia coli O45:K1 (strain S88 / ExPEC): ispH, 4-hydroxy-3-methylbut-2-enyl diphosphate reductase (B7MAE9; by sequence model)
- Escherichia coli O6:H1 (strain CFT073 / ATCC 700928 / UPEC): ispH, 4-hydroxy-3-methylbut-2-enyl diphosphate reductase (P62624; by sequence model)
- Escherichia coli O6:K15:H31 (strain 536 / UPEC): ispH, 4-hydroxy-3-methylbut-2-enyl diphosphate reductase (Q0TLW2; by sequence model)
- Escherichia coli O7:K1 (strain IAI39 / ExPEC): ispH, 4-hydroxy-3-methylbut-2-enyl diphosphate reductase (B7NHD3; by sequence model)
- Escherichia coli O8 (strain IAI1): ispH, 4-hydroxy-3-methylbut-2-enyl diphosphate reductase (B7M0C5; by sequence model)
- Escherichia coli O81 (strain ED1a): ispH, 4-hydroxy-3-methylbut-2-enyl diphosphate reductase (B7MNN4; by sequence model)
- Escherichia coli O9:H4 (strain HS): ispH, 4-hydroxy-3-methylbut-2-enyl diphosphate reductase (A7ZVX7; by sequence model)
- Escherichia fergusonii (strain ATCC 35469 / DSM 13698 / CCUG 18766 / IAM 14443 / JCM 21226 / LMG 7866 / NBRC 102419 / NCTC 12128 / CDC 0568-73): ispH, 4-hydroxy-3-methylbut-2-enyl diphosphate reductase (B7LVN5; by sequence model)
- Exiguobacterium artemiae (strain DSM 17290 / CCUG 55495 / CIP 109462 / JCM 13490 / 255-15) (Exiguobacterium sibiricum): ispH, 4-hydroxy-3-methylbut-2-enyl diphosphate reductase (B1YL84; by sequence model)
- Exiguobacterium sp. (strain ATCC BAA-1283 / AT1b): ispH, 4-hydroxy-3-methylbut-2-enyl diphosphate reductase (C4L3Z5; by sequence model)
- Francisella philomiragia subsp. philomiragia (strain ATCC 25017 / CCUG 19701 / FSC 153 / O#319-036): ispH, 4-hydroxy-3-methylbut-2-enyl diphosphate reductase (B0U064; by sequence model)
- Francisella tularensis subsp. holarctica (strain FTNF002-00 / FTA): ispH, 4-hydroxy-3-methylbut-2-enyl diphosphate reductase (A7NA22; by sequence model)
- Francisella tularensis subsp. holarctica (strain LVS): ispH, 4-hydroxy-3-methylbut-2-enyl diphosphate reductase (Q2A587; by sequence model)
- Francisella tularensis subsp. holarctica (strain OSU18): ispH, 4-hydroxy-3-methylbut-2-enyl diphosphate reductase (Q0BNK1; by sequence model)
- Francisella tularensis subsp. mediasiatica (strain FSC147): ispH, 4-hydroxy-3-methylbut-2-enyl diphosphate reductase (B2SES8; by sequence model)
- Francisella tularensis subsp. novicida (strain ATCC 15482 / CCUG 33449 / U112): ispH, 4-hydroxy-3-methylbut-2-enyl diphosphate reductase (A0Q4T9; by sequence model)
- Francisella tularensis subsp. tularensis (strain FSC 198): ispH, 4-hydroxy-3-methylbut-2-enyl diphosphate reductase (Q14I06; by sequence model)
- Francisella tularensis subsp. tularensis (strain SCHU S4 / Schu 4): ispH, 4-hydroxy-3-methylbut-2-enyl diphosphate reductase (Q5NGK4; by sequence model)
- Francisella tularensis subsp. tularensis (strain WY96-3418): ispH, 4-hydroxy-3-methylbut-2-enyl diphosphate reductase (A4IYW2; by sequence model)
- Fusobacterium nucleatum subsp. nucleatum (strain ATCC 25586 / DSM 15643 / BCRC 10681 / CIP 101130 / JCM 8532 / KCTC 2640 / LMG 13131 / VPI 4355): ispH, 4-hydroxy-3-methylbut-2-enyl diphosphate reductase (Q8RI52; by sequence model)
- Geobacillus kaustophilus (strain HTA426): ispH, 4-hydroxy-3-methylbut-2-enyl diphosphate reductase (Q5KX24; by sequence model)
- Geobacillus sp. (strain WCH70): ispH, 4-hydroxy-3-methylbut-2-enyl diphosphate reductase (C5D4R3; by sequence model)
- Geobacillus thermodenitrificans (strain NG80-2): ispH, 4-hydroxy-3-methylbut-2-enyl diphosphate reductase (A4IR05; by sequence model)
- Geobacter metallireducens (strain ATCC 53774 / DSM 7210 / GS-15): ispH, 4-hydroxy-3-methylbut-2-enyl diphosphate reductase (Q39XB6; by sequence model)
- Geobacter sp. (strain M21): ispH, 4-hydroxy-3-methylbut-2-enyl diphosphate reductase (C6E2B3; by sequence model)
- Geobacter sulfurreducens (strain ATCC 51573 / DSM 12127 / PCA): ispH, 4-hydroxy-3-methylbut-2-enyl diphosphate reductase (Q749Y8; by sequence model)
- Geotalea daltonii (strain DSM 22248 / JCM 15807 / FRC-32) (Geobacter daltonii): ispH, 4-hydroxy-3-methylbut-2-enyl diphosphate reductase (B9LZG4; by sequence model)
- Geotalea uraniireducens (strain Rf4) (Geobacter uraniireducens): ispH, 4-hydroxy-3-methylbut-2-enyl diphosphate reductase (A5GE10; by sequence model)
- Glaesserella parasuis serovar 5 (strain SH0165) (Haemophilus parasuis): ispH, 4-hydroxy-3-methylbut-2-enyl diphosphate reductase (B8F6E6; by sequence model)
- Gloeobacter violaceus (strain ATCC 29082 / PCC 7421): ispH, 4-hydroxy-3-methylbut-2-enyl diphosphate reductase (Q7NG74; by sequence model)
- Gloeothece citriformis (strain PCC 7424) (Cyanothece sp. (strain PCC 7424)): ispH, 4-hydroxy-3-methylbut-2-enyl diphosphate reductase (B7KEG3; by sequence model)
- Gluconobacter oxydans (strain 621H) (Gluconobacter suboxydans): ispH, 4-hydroxy-3-methylbut-2-enyl diphosphate reductase (Q5FUH7; by sequence model)
- Haemophilus ducreyi (strain 35000HP / ATCC 700724): ispH, 4-hydroxy-3-methylbut-2-enyl diphosphate reductase (Q7VPK4; by sequence model)
- Haemophilus influenzae (strain 86-028NP): ispH, 4-hydroxy-3-methylbut-2-enyl diphosphate reductase (Q4QLQ5; by sequence model)
- Haemophilus influenzae (strain ATCC 51907 / DSM 11121 / KW20 / Rd): ispH, 4-hydroxy-3-methylbut-2-enyl diphosphate reductase (P44976; by sequence model)
- Haemophilus influenzae (strain PittEE): ispH, 4-hydroxy-3-methylbut-2-enyl diphosphate reductase (A5UD69; by sequence model)
- Haemophilus influenzae (strain PittGG): ispH, 4-hydroxy-3-methylbut-2-enyl diphosphate reductase (A5UID9; by sequence model)
- Hahella chejuensis (strain KCTC 2396): ispH, 4-hydroxy-3-methylbut-2-enyl diphosphate reductase (Q2S9U2; by sequence model)
- Halalkalibacterium halodurans (strain ATCC BAA-125 / DSM 18197 / FERM 7344 / JCM 9153 / C-125) (Bacillus halodurans): ispH, 4-hydroxy-3-methylbut-2-enyl diphosphate reductase (Q9KD37; by sequence model)
- Hamiltonella defensa subsp. Acyrthosiphon pisum (strain 5AT): ispH, 4-hydroxy-3-methylbut-2-enyl diphosphate reductase (C4K4R2; by sequence model)
- Helicobacter hepaticus (strain ATCC 51449 / 3B1): ispH, 4-hydroxy-3-methylbut-2-enyl diphosphate reductase (Q7VJV5; by sequence model)
- Helicobacter pylori (strain ATCC 700392 / 26695) (Campylobacter pylori): ispH, 4-hydroxy-3-methylbut-2-enyl diphosphate reductase (P65185; by sequence model)
- Helicobacter pylori (strain HPAG1): ispH, 4-hydroxy-3-methylbut-2-enyl diphosphate reductase (Q1CSL3; by sequence model)
- Helicobacter pylori (strain J99 / ATCC 700824) (Campylobacter pylori J99): ispH, 4-hydroxy-3-methylbut-2-enyl diphosphate reductase (P65186; by sequence model)
